Signed signalling graph, receptors to effectors. Organism: Homo sapiens.

PRNP NCAM1 (any of PRNP, NCAM1, NCAM2) activates (+) STIP1; SOD1; FYN
PRNP NCAM1 (any of PRNP, NCAM1, NCAM2) inhibits (-) BAX
PRNP LAMC1 activates (+) STIP1; SOD1; FYN
PRNP LAMC1 inhibits (-) BAX
BAX activates (+) Host-virus interaction
FYN activates (+) Host-virus interaction
STIP1 activates (+) 3',5'-cyclic AMP
3',5'-cyclic AMP activates (+) PRKACA
PRKACA (any of PRKACA, PRKACB, PRKACG) activates (+) Angiogenesis
PRNP activates (+) MAP2K1; NOTCH1
NOTCH1 activates (+) Angiogenesis
MAP2K1 (any of MAP2K1, MAP2K2) activates (+) MAPK1
MAPK1 (any of MAPK1, MAPK3) activates (+) ELK1
ELK1 activates (+) EGR1
EGR1 activates (+) CCL5
CCL5 activates (+) Chemotaxis
PRNP activates (+) PRNP
PRNP activates (+) Growth arrest
PRNP PRNP activates (+) PRNP PRNP
PRNP PRNP activates (+) Growth arrest

Genes (19): BAX, CCL5, EGR1, ELK1, FYN, LAMC1, MAP2K1, MAP2K2, MAPK1, MAPK3, NCAM1, NCAM2, NOTCH1, PRKACA, PRKACB, PRKACG, PRNP, SOD1, STIP1

Pathway: Prion diseases